(S)-2-amino-4-cyanobutanoate + 2 anthranilate + 3 ATP = (-)-auranthine + 3 AMP + 3 diphosphate + H2O + H(+)
Rhea reaction RHEA:87011

Participants:
- (S)-2-amino-4-cyanobutanoate [(S)-2-ammonio-4-cyanobutanoate]: CHEBI:747451; formula C5H8N2O2, charge 0
- 2 x anthranilate: CHEBI:16567; formula C7H6NO2, charge -1; SMILES Nc1ccccc1C(=O)[O-]
- 3 x ATP [ATP(4−)]: CHEBI:30616; formula C10H12N5O13P3, charge -4; SMILES Nc1ncnc2c1ncn2[C@@H]1O[C@H](COP(=O)([O-])OP(=O)([O-])OP(=O)([O-])[O-])[C@@H](O)[C@H]1O
- (-)-auranthine: CHEBI:747452; formula C19H14N4O2, charge 0
- H2O [water]: CHEBI:15377; formula H2O, charge 0; SMILES O
- H(+) [hydron]: CHEBI:15378; formula H, charge 1; SMILES [H+]
- 3 x AMP [adenosine 5'-monophosphate(2−)]: CHEBI:456215; formula C10H12N5O7P, charge -2; SMILES Nc1ncnc2c1ncn2[C@@H]1O[C@H](COP(=O)([O-])[O-])[C@@H](O)[C@H]1O
- 3 x diphosphate [diphosphate(3−)]: CHEBI:33019; formula HO7P2, charge -3; SMILES O=P([O-])([O-])OP(=O)([O-])O
Status: approved, chemically balanced.

Literature: PMID:40099513
